One subsystem of iCN718, a genome-scale metabolic model of Acinetobacter baumannii AYE: 1 reaction.

reaction | equation | compartment | EC | gene rule | PMID
Ethanolamine transport inout via proton symport | Ethanolamine [extracellular space] + H+ [extracellular space] → Ethanolamine [cytosol] + H+ [cytosol] | several | - | - | -

Subsystem: ETHA transport